Biosynthesis of taxa-4,11-diene via the 2-C-methyl-D-erythritol-4-phosphate (MEP) pathway in Bacillus subtilis
Metabolic Engineering of Bacillus subtilis Toward Taxadiene Biosynthesis as the First Committed Step for Taxol Production. Ingy I. Abdallah, et al. Front Microbiol. 2019;10:218. PMC6391936, F1

(A) Biosynthesis of taxa-4,11-diene via the 2-C-methyl-D-erythritol-4-phosphate (MEP) pathway in Bacillus subtilis. Intermediates in the metabolic pathway: 1-deoxy-D-xylulose 5-phosphate (DXP), 2-C-methyl-D-erythritol 4-phosphate (MEP), 4-(cytidine 5′-diphospho)-2-C-methyl-D-erythritol (CDP-ME), 2-phospho-4-(cytidine 5′-diphospho)-2-C-methyl-D-erythritol (CDP-MEP), 2-C-methyl-D-erythritol 2,4-cyclodiphosphate (MEC), (E)-4-hydroxy-3-methylbut-2-en-1-yl diphosphate (HMBPP), isopentenyl diphosphate (IPP), dimethylallyl diphosphate (DMAPP), geranyl pyrophosphate (GPP), farnesyl pyrophosphate (FPP), and geranylgeranyl pyrophosphate (GGPP). Enzymes in the biosynthesis pathway: 1-deoxy-D-xylulose-5-phosphate synthase (Dxs), 1-deoxy-D-xylulose-5-phosphate reductoisomerase, or 2-C-methyl-D-erythritol 4-phosphate synthase (Dxr, IspC), 2-C-methyl-D-erythritol 4-phosphate cytidylyltransferase (IspD), 4-(cytidine 5′-diphospho)-2-C-methyl-D-erythritol kinase (IspE), 2-C-methyl-D-erythritol 2,4-cyclodiphosphate synthase (IspF), (E)-4-hydroxy-3-methylbut-2-enyl-diphosphate synthase (IspG), 4-hydroxy-3-methylbut-2-enyl diphosphate reductase (IspH), isopentenyldiphosphate delta-isomerase (Idi), IspA which act as geranyl pyrophosphate synthase (GPPS) and farnesyl pyrophosphate synthase (FPPS), geranylgeranyl pyrophosphate synthase (GGPPS), and taxadiene synthase (TXS). (B) Plasmid constructs used for engineering B. subtilis. pDR_txs contains txs gene (red), preceded with B. subtilis mntA ribosomal binding site (dark red), to be inserted into the genome of B. subtilis between the amyE front flanking region and amyE back flanking region (purple), IPTG inducible hyperspank promoter (pink), and ampicillin and spectinomycin resistance cassettes (green). pBS0E_crtE contains crtE gene (yellow) encoding for GGPPS and preceded with B. subtilis mntA ribosomal binding site (dark red), xylose inducible promoter (orange), and ampicillin and erythromycin resistance cassettes (green). p04_SDFHCEGA contains seven genes of the MEP pathway, dxs, ispD, ispF, ispH, ispC, ispE, and ispG, along with the gene ispA (blue), each preceded with B. subtilis mntA ribosomal binding site (dark red), in a synthetic operon controlled by xylose inducible promoter (orange) and ampicillin and chloramphenicol resistance cassettes (green).
